Clofibrate (part 8 of 8)
Mus musculus, Comparative Toxicogenomics Database, MeSH D002994

- [Clofibrate co-treated with Acetaminophen] affects the expression of RAD51B mRNA (PMID 17585979)
- [Clofibrate co-treated with Acetaminophen] affects the expression of RAET1E mRNA (PMID 17585979)
- [Clofibrate co-treated with Acetaminophen] affects the expression of RASA4 mRNA (PMID 17585979)
- [Clofibrate co-treated with Acetaminophen] affects the expression of RASGRF2 mRNA (PMID 17585979)
- [Clofibrate co-treated with Acetaminophen] affects the expression of RASL2-9 mRNA (PMID 17585979)
- [Clofibrate co-treated with Acetaminophen] affects the expression of RBM8A mRNA (PMID 17585979)
- [Clofibrate co-treated with Acetaminophen] affects the expression of RBP1 mRNA (PMID 17585979)
- [Clofibrate co-treated with Acetaminophen] affects the expression of RCL1 mRNA (PMID 17585979)
- [Clofibrate co-treated with Acetaminophen] affects the expression of RDH16 mRNA (PMID 17585979)
- [Clofibrate co-treated with Acetaminophen] affects the expression of RDH5 mRNA (PMID 17585979)
- [Clofibrate co-treated with Acetaminophen] affects the expression of RECQL5 mRNA (PMID 17585979)
- [Clofibrate co-treated with Acetaminophen] affects the expression of REEP6 mRNA (PMID 17585979)
- [Clofibrate co-treated with Acetaminophen] affects the expression of REG2 mRNA (PMID 17585979)
- [Clofibrate co-treated with Acetaminophen] affects the expression of RELB mRNA (PMID 17585979)
- [Clofibrate co-treated with Acetaminophen] affects the expression of REN1 mRNA (PMID 17585979)
- [Clofibrate co-treated with Acetaminophen] affects the expression of RETSAT mRNA (PMID 17585979)
- [Clofibrate co-treated with Acetaminophen] affects the expression of RGN mRNA (PMID 17585979)
- [Clofibrate co-treated with Acetaminophen] affects the expression of RGS16 mRNA (PMID 17585979)
- [Clofibrate co-treated with Acetaminophen] affects the expression of RHOA mRNA (PMID 17585979)
- [Clofibrate co-treated with Acetaminophen] affects the expression of RHOB mRNA (PMID 17585979)
- [Clofibrate co-treated with Acetaminophen] affects the expression of RHOD mRNA (PMID 17585979)
- [Clofibrate co-treated with Acetaminophen] affects the expression of RHOU mRNA (PMID 17585979)
- [Clofibrate co-treated with Acetaminophen] affects the expression of RMDN3 mRNA (PMID 17585979)
- [Clofibrate co-treated with Acetaminophen] affects the expression of RNASE1 mRNA (PMID 17585979)
- [Clofibrate co-treated with Acetaminophen] affects the expression of RNASEH2B mRNA (PMID 17585979)
- [Clofibrate co-treated with Acetaminophen] affects the expression of RNASET2A mRNA (PMID 17585979)
- [Clofibrate co-treated with Acetaminophen] affects the expression of RNF11 mRNA (PMID 17585979)
- [Clofibrate co-treated with Acetaminophen] affects the expression of RNF19A mRNA (PMID 17585979)
- [Clofibrate co-treated with Acetaminophen] affects the expression of RNPEP mRNA (PMID 17585979)
- [Clofibrate co-treated with Acetaminophen] affects the expression of RNPEPL1 mRNA (PMID 17585979)
- [Clofibrate co-treated with Acetaminophen] affects the expression of ROGDI mRNA (PMID 17585979)
- [Clofibrate co-treated with Acetaminophen] affects the expression of RORA mRNA (PMID 17585979)
- [Clofibrate co-treated with Acetaminophen] affects the expression of RPL15 mRNA (PMID 17585979)
- [Clofibrate co-treated with Acetaminophen] affects the expression of RPL27A mRNA (PMID 17585979)
- [Clofibrate co-treated with Acetaminophen] affects the expression of RPL36 mRNA (PMID 17585979)
- [Clofibrate co-treated with Acetaminophen] affects the expression of RPL37A mRNA (PMID 17585979)
- [Clofibrate co-treated with Acetaminophen] affects the expression of RPL8 mRNA (PMID 17585979)
- [Clofibrate co-treated with Acetaminophen] affects the expression of RPS16 mRNA (PMID 17585979)
- [Clofibrate co-treated with Acetaminophen] affects the expression of RPS23 mRNA (PMID 17585979)
- [Clofibrate co-treated with Acetaminophen] affects the expression of RPS6KC1 mRNA (PMID 17585979)
- [Clofibrate co-treated with Acetaminophen] affects the expression of RRAS mRNA (PMID 17585979)
- [Clofibrate co-treated with Acetaminophen] affects the expression of RRM2B mRNA (PMID 17585979)
- [Clofibrate co-treated with Acetaminophen] affects the expression of RSL1D1 mRNA (PMID 17585979)
- [Clofibrate co-treated with Acetaminophen] affects the expression of RTL8B mRNA (PMID 17585979)
- [Clofibrate co-treated with Acetaminophen] affects the expression of RTN4 mRNA (PMID 17585979)
- [Clofibrate co-treated with Acetaminophen] affects the expression of S100A10 mRNA (PMID 17585979)
- [Clofibrate co-treated with Acetaminophen] affects the expression of S100A13 mRNA (PMID 17585979)
- [Clofibrate co-treated with Acetaminophen] affects the expression of S100A3 mRNA (PMID 17585979)
- [Clofibrate co-treated with Acetaminophen] affects the expression of SAA4 mRNA (PMID 17585979)
- [Clofibrate co-treated with Acetaminophen] affects the expression of SAMM50 mRNA (PMID 17585979)
- [Clofibrate co-treated with Acetaminophen] affects the expression of SAT1 mRNA (PMID 17585979)
- [Clofibrate co-treated with Acetaminophen] affects the expression of SBP mRNA (PMID 17585979)
- [Clofibrate co-treated with Acetaminophen] affects the expression of SCARB2 mRNA (PMID 17585979)
- [Clofibrate co-treated with Acetaminophen] affects the expression of SCD1 mRNA (PMID 17585979)
- Clofibrate inhibits the reaction [Triarachidonin results in decreased expression of SCD1 mRNA] (PMID 8790349)
- Clofibrate inhibits the reaction [trilinolein results in decreased expression of SCD1 mRNA] (PMID 8790349)
- Cycloheximide inhibits the reaction [Clofibrate results in increased expression of SCD1 mRNA] (PMID 8790349)
- [Clofibrate co-treated with Acetaminophen] affects the expression of SCG2 mRNA (PMID 17585979)
- [Clofibrate co-treated with Acetaminophen] affects the expression of SDC4 mRNA (PMID 17585979)
- [Clofibrate co-treated with Acetaminophen] affects the expression of SDSL mRNA (PMID 17585979)
- [Clofibrate co-treated with Acetaminophen] affects the expression of SEC13 mRNA (PMID 17585979)
- [Clofibrate co-treated with Acetaminophen] affects the expression of SEC14L2 mRNA (PMID 17585979)
- [Clofibrate co-treated with Acetaminophen] affects the expression of SEC61A1 mRNA (PMID 17585979)
- [Clofibrate co-treated with Acetaminophen] affects the expression of SEC61B mRNA (PMID 17585979)
- [Clofibrate co-treated with Acetaminophen] affects the expression of SELENOP mRNA (PMID 17585979)
- [Clofibrate co-treated with Acetaminophen] affects the expression of SELPLG mRNA (PMID 17585979)
- [Clofibrate co-treated with Acetaminophen] affects the expression of SEMA3F mRNA (PMID 17585979)
- [Clofibrate co-treated with Acetaminophen] affects the expression of SERPINA10 mRNA (PMID 17585979)
- [Clofibrate co-treated with Acetaminophen] affects the expression of SERPINA3C mRNA (PMID 17585979)
- [Clofibrate co-treated with Acetaminophen] affects the expression of SERPINA3G mRNA (PMID 17585979)
- [Clofibrate co-treated with Acetaminophen] affects the expression of SERPINA3K mRNA (PMID 17585979)
- [Clofibrate co-treated with Acetaminophen] affects the expression of SERPINA3M mRNA (PMID 17585979)
- [Clofibrate co-treated with Acetaminophen] affects the expression of SERPINA3N mRNA (PMID 17585979)
- [Clofibrate co-treated with Acetaminophen] affects the expression of SERPINA6 mRNA (PMID 17585979)
- [Clofibrate co-treated with Acetaminophen] affects the expression of SERPIND1 mRNA (PMID 17585979)
- [Clofibrate co-treated with Acetaminophen] affects the expression of SERPINF1 mRNA (PMID 17585979)
- [Clofibrate co-treated with Acetaminophen] affects the expression of SERPING1 mRNA (PMID 17585979)
- [Clofibrate co-treated with Acetaminophen] affects the expression of SFTPB mRNA (PMID 17585979)
- [Clofibrate co-treated with Acetaminophen] affects the expression of SFXN1 mRNA (PMID 17585979)
- [Clofibrate co-treated with Acetaminophen] affects the expression of SGK1 mRNA (PMID 17585979)
- [Clofibrate co-treated with Acetaminophen] affects the expression of SGO1 mRNA (PMID 17585979)
- [Clofibrate co-treated with Acetaminophen] affects the expression of SH3BP5 mRNA (PMID 17585979)
- [Clofibrate co-treated with Acetaminophen] affects the expression of SH3GL3 mRNA (PMID 17585979)
- [Clofibrate co-treated with Acetaminophen] affects the expression of SH3PXD2A mRNA (PMID 17585979)
- [Clofibrate co-treated with Acetaminophen] affects the expression of SHISA5 mRNA (PMID 17585979)
- [Clofibrate co-treated with Acetaminophen] affects the expression of SIGMAR1 mRNA (PMID 17585979)
- [Clofibrate co-treated with Acetaminophen] affects the expression of SIRT1 mRNA (PMID 17585979)
- [Clofibrate co-treated with Acetaminophen] affects the expression of SKP1 mRNA (PMID 17585979)
- [Clofibrate co-treated with Acetaminophen] affects the expression of SLA mRNA (PMID 17585979)
- [Clofibrate co-treated with Acetaminophen] affects the expression of SLC10A1 mRNA (PMID 17585979)
- [Clofibrate co-treated with Acetaminophen] affects the expression of SLC11A1 mRNA (PMID 17585979)
- [Clofibrate co-treated with Acetaminophen] affects the expression of SLC17A1 mRNA (PMID 17585979)
- [Clofibrate co-treated with Acetaminophen] affects the expression of SLC22A30 mRNA (PMID 17585979)
- [Clofibrate co-treated with Acetaminophen] affects the expression of SLC25A10 mRNA (PMID 17585979)
- [Clofibrate co-treated with Acetaminophen] affects the expression of SLC25A20 mRNA (PMID 17585979)
- [Clofibrate co-treated with Acetaminophen] affects the expression of SLC25A25 mRNA (PMID 17585979)
- [Clofibrate co-treated with Acetaminophen] affects the expression of SLC27A1 mRNA (PMID 17585979)
- [Clofibrate co-treated with Acetaminophen] affects the expression of SLC27A2 mRNA (PMID 17585979)
- [Clofibrate co-treated with Acetaminophen] affects the expression of SLC27A4 mRNA (PMID 17585979)
- [Clofibrate co-treated with Acetaminophen] affects the expression of SLC35D1 mRNA (PMID 17585979)
- [Clofibrate co-treated with Acetaminophen] affects the expression of SLC38A2 mRNA (PMID 17585979)
- [Clofibrate co-treated with Acetaminophen] affects the expression of SLC44A1 mRNA (PMID 17585979)
- [Clofibrate co-treated with Acetaminophen] affects the expression of SLC4A1AP mRNA (PMID 17585979)
- [Clofibrate co-treated with Acetaminophen] affects the expression of SLC4A3 mRNA (PMID 17585979)
- [Clofibrate co-treated with Acetaminophen] affects the expression of SLC7A2 mRNA (PMID 17585979)
- [Clofibrate co-treated with Acetaminophen] affects the expression of SMAD1 mRNA (PMID 17585979)
- [Clofibrate co-treated with Acetaminophen] affects the expression of SMAD6 mRNA (PMID 17585979)
- [Clofibrate co-treated with Acetaminophen] affects the expression of SMO mRNA (PMID 17585979)
- [Clofibrate co-treated with Acetaminophen] affects the expression of SMR2 mRNA (PMID 17585979)
- [Clofibrate co-treated with Acetaminophen] affects the expression of SNX2 mRNA (PMID 17585979)
- Clofibrate inhibits the reaction [Acetaminophen results in increased activity of SORD protein] (PMID 8742320)
- [Clofibrate co-treated with Acetaminophen] affects the expression of SP100 mRNA (PMID 17585979)
- [Clofibrate co-treated with Acetaminophen] affects the expression of SPATA6 mRNA (PMID 17585979)
- [Clofibrate co-treated with Acetaminophen] affects the expression of SPIB mRNA (PMID 17585979)
- [Clofibrate co-treated with Acetaminophen] affects the expression of SPIN1 mRNA (PMID 17585979)
- [Clofibrate co-treated with Acetaminophen] affects the expression of SPRR2D mRNA (PMID 17585979)
- [Clofibrate co-treated with Acetaminophen] affects the expression of SPSB1 mRNA (PMID 17585979)
- [Clofibrate co-treated with Acetaminophen] affects the expression of SQLE mRNA (PMID 17585979)
- [Clofibrate co-treated with Acetaminophen] affects the expression of SQOR mRNA (PMID 17585979)
- [Clofibrate co-treated with Acetaminophen] affects the expression of SQSTM1 mRNA (PMID 17585979)
- [Clofibrate co-treated with Acetaminophen] affects the expression of SREBF1 mRNA (PMID 17585979)
- [Clofibrate co-treated with Acetaminophen] affects the expression of SRR mRNA (PMID 17585979)
- [Clofibrate co-treated with Acetaminophen] affects the expression of SRSF7 mRNA (PMID 17585979)
- [Clofibrate co-treated with Acetaminophen] affects the expression of SSBP4 mRNA (PMID 17585979)
- [Clofibrate co-treated with Acetaminophen] affects the expression of SSR3 mRNA (PMID 17585979)
- [Clofibrate co-treated with Acetaminophen] affects the expression of ST6GALNAC1 mRNA (PMID 17585979)
- [Clofibrate co-treated with Acetaminophen] affects the expression of STK16 mRNA (PMID 17585979)
- [Clofibrate co-treated with Acetaminophen] affects the expression of STRADA mRNA (PMID 17585979)
- [Clofibrate co-treated with Acetaminophen] affects the expression of STRBP mRNA (PMID 17585979)
- [Clofibrate co-treated with Acetaminophen] affects the expression of SUCLG1 mRNA (PMID 17585979)
- [Clofibrate co-treated with Acetaminophen] affects the expression of SULT1A1 mRNA (PMID 17585979)
- [Clofibrate co-treated with Acetaminophen] affects the expression of SUPT5H mRNA (PMID 17585979)
- [Clofibrate co-treated with Acetaminophen] affects the expression of SYN1 mRNA (PMID 17585979)
- [Clofibrate co-treated with Acetaminophen] affects the expression of SYT6 mRNA (PMID 17585979)
- [Clofibrate co-treated with Acetaminophen] affects the expression of TALDO1 mRNA (PMID 17585979)
- [Clofibrate co-treated with Acetaminophen] affects the expression of TAT mRNA (PMID 17585979)
- [Clofibrate co-treated with Acetaminophen] affects the expression of TBC1D1 mRNA (PMID 17585979)
- [Clofibrate co-treated with Acetaminophen] affects the expression of TBCE mRNA (PMID 17585979)
- [Clofibrate co-treated with Acetaminophen] affects the expression of TCEA3 mRNA (PMID 17585979)
- [Clofibrate co-treated with Acetaminophen] affects the expression of TCEAL9 mRNA (PMID 17585979)
- [Clofibrate co-treated with Acetaminophen] affects the expression of TCF7L2 mRNA (PMID 17585979)
- [Clofibrate co-treated with Acetaminophen] affects the expression of TCL1B1 mRNA (PMID 17585979)
- [Clofibrate co-treated with Acetaminophen] affects the expression of TCTA mRNA (PMID 17585979)
- [Clofibrate co-treated with Acetaminophen] affects the expression of TCTE1 mRNA (PMID 17585979)
- [Clofibrate co-treated with Acetaminophen] affects the expression of TFPI2 mRNA (PMID 17585979)
- [Clofibrate co-treated with Acetaminophen] affects the expression of TFR2 mRNA (PMID 17585979)
- [Clofibrate co-treated with Acetaminophen] affects the expression of TG mRNA (PMID 17585979)
- [Clofibrate co-treated with Acetaminophen] affects the expression of TGIF1 mRNA (PMID 17585979)
- [Clofibrate co-treated with Acetaminophen] affects the expression of TGOLN1 mRNA (PMID 17585979)
- [Clofibrate co-treated with Acetaminophen] affects the expression of THBS1 mRNA (PMID 17585979)
- [Clofibrate co-treated with Acetaminophen] affects the expression of THRSP mRNA (PMID 17585979)
- [Clofibrate co-treated with Acetaminophen] affects the expression of TIAM1 mRNA (PMID 17585979)
- [Clofibrate co-treated with Acetaminophen] affects the expression of TIMD2 mRNA (PMID 17585979)
- [Clofibrate co-treated with Acetaminophen] affects the expression of TIMM10B mRNA (PMID 17585979)
- [Clofibrate co-treated with Acetaminophen] affects the expression of TLCD4 mRNA (PMID 17585979)
- [Clofibrate co-treated with Acetaminophen] affects the expression of TLK2 mRNA (PMID 17585979)
- [Clofibrate co-treated with Acetaminophen] affects the expression of TLX2 mRNA (PMID 17585979)
- [Clofibrate co-treated with Acetaminophen] affects the expression of TM2D2 mRNA (PMID 17585979)
- [Clofibrate co-treated with Acetaminophen] affects the expression of TM9SF3 mRNA (PMID 17585979)
- [Clofibrate co-treated with Acetaminophen] affects the expression of TMEM147 mRNA (PMID 17585979)
- Clofibrate inhibits the reaction [Oxazolone results in increased expression of TNF protein] (PMID 11851881)
- Clofibrate inhibits the reaction [Tetradecanoylphorbol Acetate results in increased expression of TNF protein] (PMID 11851881)
- [Clofibrate co-treated with Acetaminophen] affects the expression of TNFRSF21 mRNA (PMID 17585979)
- [Clofibrate co-treated with Acetaminophen] affects the expression of TNK2 mRNA (PMID 17585979)
- [Clofibrate co-treated with Acetaminophen] affects the expression of TOM1 mRNA (PMID 17585979)
- [Clofibrate co-treated with Acetaminophen] affects the expression of TOMM70A mRNA (PMID 17585979)
- [Clofibrate co-treated with Acetaminophen] affects the expression of TPM2 mRNA (PMID 17585979)
- [Clofibrate co-treated with Acetaminophen] affects the expression of TPRA1 mRNA (PMID 17585979)
- [Clofibrate co-treated with Acetaminophen] affects the expression of TRAPPC2L mRNA (PMID 17585979)
- [Clofibrate co-treated with Acetaminophen] affects the expression of TRAPPC4 mRNA (PMID 17585979)
- [Clofibrate co-treated with Acetaminophen] affects the expression of TRIB3 mRNA (PMID 17585979)
- [Clofibrate co-treated with Acetaminophen] affects the expression of TRIM61 mRNA (PMID 17585979)
- [Clofibrate co-treated with Acetaminophen] affects the expression of TRMT2A mRNA (PMID 17585979)
- [Clofibrate co-treated with Acetaminophen] affects the expression of TRP53INP2 mRNA (PMID 17585979)
- [Clofibrate co-treated with Acetaminophen] affects the expression of TRPC5 mRNA (PMID 17585979)
- [Clofibrate co-treated with Acetaminophen] affects the expression of TRPM7 mRNA (PMID 17585979)
- [Clofibrate co-treated with Acetaminophen] affects the expression of TRPV2 mRNA (PMID 17585979)
- [Clofibrate co-treated with Acetaminophen] affects the expression of TSC1 mRNA (PMID 17585979)
- [Clofibrate co-treated with Acetaminophen] affects the expression of TSPAN9 mRNA (PMID 17585979)
- [Clofibrate co-treated with Acetaminophen] affects the expression of TTK mRNA (PMID 17585979)
- [Clofibrate co-treated with Acetaminophen] affects the expression of TTR mRNA (PMID 17585979)
- [Clofibrate co-treated with Acetaminophen] affects the expression of TUBB2A mRNA (PMID 17585979)
- [Clofibrate co-treated with Acetaminophen] affects the expression of TUBG1 mRNA (PMID 17585979)
- [Clofibrate co-treated with Acetaminophen] affects the expression of TUG1 mRNA (PMID 17585979)
- [Clofibrate co-treated with Acetaminophen] affects the expression of TWF2 mRNA (PMID 17585979)
- [Clofibrate co-treated with Acetaminophen] affects the expression of TWIST2 mRNA (PMID 17585979)
- [Clofibrate co-treated with Acetaminophen] affects the expression of TXNL4A mRNA (PMID 17585979)
- [Clofibrate co-treated with Acetaminophen] affects the expression of TYSND1 mRNA (PMID 17585979)
- [Clofibrate co-treated with Acetaminophen] affects the expression of U2AF1 mRNA (PMID 17585979)
- [Clofibrate co-treated with Acetaminophen] affects the expression of UBA5 mRNA (PMID 17585979)
- [Clofibrate co-treated with Acetaminophen] affects the expression of UBAP2L mRNA (PMID 17585979)
- [Clofibrate co-treated with Acetaminophen] affects the expression of UBC mRNA (PMID 17585979)
- [Clofibrate co-treated with Acetaminophen] affects the expression of UBE2D3 mRNA (PMID 17585979)
- [Clofibrate co-treated with Acetaminophen] affects the expression of UBL5 mRNA (PMID 17585979)
- [Clofibrate co-treated with Acetaminophen] affects the expression of UBR4 mRNA (PMID 17585979)
- [Clofibrate co-treated with Acetaminophen] affects the expression of UBXN8 mRNA (PMID 17585979)
- [Clofibrate co-treated with Acetaminophen] affects the expression of UCP1 mRNA (PMID 17585979)
- [Clofibrate co-treated with Acetaminophen] affects the expression of UMOD mRNA (PMID 17585979)
- [Clofibrate co-treated with Acetaminophen] affects the expression of UMPK-PS mRNA (PMID 17585979)
- [Clofibrate co-treated with Acetaminophen] affects the expression of UOX mRNA (PMID 17585979)
- [Clofibrate co-treated with Acetaminophen] affects the expression of UPP2 mRNA (PMID 17585979)
- [Clofibrate co-treated with Acetaminophen] affects the expression of UQCRB mRNA (PMID 17585979)
- [Clofibrate co-treated with Acetaminophen] affects the expression of USP12 mRNA (PMID 17585979)
- [Clofibrate co-treated with Acetaminophen] affects the expression of USP14 mRNA (PMID 17585979)
- [Clofibrate co-treated with Acetaminophen] affects the expression of USP18 mRNA (PMID 17585979)
- [Clofibrate co-treated with Acetaminophen] affects the expression of USP19 mRNA (PMID 17585979)
- [Clofibrate co-treated with Acetaminophen] affects the expression of UVRAG mRNA (PMID 17585979)
- [Clofibrate co-treated with Acetaminophen] affects the expression of VAMP5 mRNA (PMID 17585979)
- [Clofibrate co-treated with Acetaminophen] affects the expression of VNN1 mRNA (PMID 17585979)
- [Clofibrate co-treated with Acetaminophen] affects the expression of VNN3 mRNA (PMID 17585979)
- [Clofibrate co-treated with Acetaminophen] affects the expression of VTN mRNA (PMID 17585979)
- [Clofibrate co-treated with Acetaminophen] affects the expression of WBP1 mRNA (PMID 17585979)
- [Clofibrate co-treated with Acetaminophen] affects the expression of WDR26 mRNA (PMID 17585979)
- [Clofibrate co-treated with Acetaminophen] affects the expression of WLS mRNA (PMID 17585979)
- [Clofibrate co-treated with Acetaminophen] affects the expression of WNT10B mRNA (PMID 17585979)
- [Clofibrate co-treated with Acetaminophen] affects the expression of WNT2B mRNA (PMID 17585979)
- [Clofibrate co-treated with Acetaminophen] affects the expression of WNT5B mRNA (PMID 17585979)
- [Clofibrate co-treated with Acetaminophen] affects the expression of WWC1 mRNA (PMID 17585979)
- [Clofibrate co-treated with Acetaminophen] affects the expression of XBP1 mRNA (PMID 17585979)
- [Clofibrate co-treated with Acetaminophen] affects the expression of XIAP mRNA (PMID 17585979)
- [Clofibrate co-treated with Acetaminophen] affects the expression of XPO7 mRNA (PMID 17585979)
- [Clofibrate co-treated with Acetaminophen] affects the expression of XPOT mRNA (PMID 17585979)
- [Clofibrate co-treated with Acetaminophen] affects the expression of XPR1 mRNA (PMID 17585979)
- [Clofibrate co-treated with Acetaminophen] affects the expression of XRCC1 mRNA (PMID 17585979)
- [Clofibrate co-treated with Acetaminophen] affects the expression of YWHAB mRNA (PMID 17585979)
- [Clofibrate co-treated with Acetaminophen] affects the expression of ZAP70 mRNA (PMID 17585979)
- [Clofibrate co-treated with Acetaminophen] affects the expression of ZCCHC7 mRNA (PMID 17585979)
- [Clofibrate co-treated with Acetaminophen] affects the expression of ZFAND5 mRNA (PMID 17585979)
- [Clofibrate co-treated with Acetaminophen] affects the expression of ZFAND6 mRNA (PMID 17585979)
- [Clofibrate co-treated with Acetaminophen] affects the expression of ZFP51 mRNA (PMID 17585979)
- [Clofibrate co-treated with Acetaminophen] affects the expression of ZFP653 mRNA (PMID 17585979)
- [Clofibrate co-treated with Acetaminophen] affects the expression of ZFP68 mRNA (PMID 17585979)
- [Clofibrate co-treated with Acetaminophen] affects the expression of ZFTRAF1 mRNA (PMID 17585979)
- [Clofibrate co-treated with Acetaminophen] affects the expression of ZG16 mRNA (PMID 17585979)
- [Clofibrate co-treated with Acetaminophen] affects the expression of ZKSCAN6 mRNA (PMID 17585979)
- [Clofibrate co-treated with Acetaminophen] affects the expression of ZMYM6 mRNA (PMID 17585979)
- [Clofibrate co-treated with Acetaminophen] affects the expression of ZNHIT3 mRNA (PMID 17585979)
- [Clofibrate co-treated with Acetaminophen] affects the expression of ZWINT mRNA (PMID 17585979)
- [Clofibrate co-treated with Acetaminophen] affects the expression of ZYG11B mRNA (PMID 17585979)

Effects on cell and tissue processes:
- [[Clofibrate co-treated with INS1 protein] results in increased adipose tissue development] which results in increased expression of NR1D1 mRNA, in Fibroblasts, Cell Line (PMID 9543393)
- [[Clofibrate co-treated with INS1 protein] results in increased adipose tissue development] which results in increased expression of RORA mRNA, in Fibroblasts, Cell Line (PMID 9543393)
- [[Clofibrate co-treated with INS1 protein] results in increased adipose tissue development] which results in increased expression of RORC mRNA, in Fibroblasts, Cell Line (PMID 9543393)
- [Clofibrate co-treated with PPARG] results in increased adipose tissue development, in Fibroblasts, Cell Line (PMID 9543393)
- [[Clofibrate co-treated with PPARG] results in increased adipose tissue development] which results in increased expression of RORA mRNA, in Fibroblasts, Cell Line (PMID 9543393)
- [[Clofibrate co-treated with PPARG] results in increased adipose tissue development] which results in increased expression of RORC mRNA, in Fibroblasts, Cell Line (PMID 9543393)
- Clofibrate results in increased apoptotic process, in Epidermis (PMID 10951269)
- Clofibrate results in decreased cell population proliferation, in Epidermis (PMID 10951269)
- Clofibrate affects DNA methylation, in Liver (PMID 33549593)
- [Clofibrate affects DNA methylation] which results in decreased abundance of 5-hydroxymethylcytosine, in Liver (PMID 33549593)
- Clofibrate results in decreased lipid biosynthetic process, in Exocrine Glands, Cells, Cultured (PMID 6162901)
- Clofibrate affects regulation of bile acid metabolic process, in Liver (PMID 28973556, 29175453)
- Clofibrate affects regulation of bile acid metabolic process, in Bile (PMID 29175453)
- Clofibrate affects regulation of bile acid metabolic process, in Serum (PMID 29175453)
- [Clofibrate affects regulation of bile acid metabolic process] which results in decreased abundance of Chenodeoxycholic Acid, in Liver (PMID 29175453)
- [Clofibrate affects regulation of bile acid metabolic process] which results in decreased abundance of muricholic acid, in Liver (PMID 29175453)
- [Clofibrate affects regulation of bile acid metabolic process] which results in decreased abundance of muricholic acid, in Serum (PMID 29175453)
- [Clofibrate affects regulation of bile acid metabolic process] which results in decreased abundance of ursodoxicoltaurine, in Liver (PMID 29175453)
- [Clofibrate affects regulation of bile acid metabolic process] which results in decreased abundance of ursodoxicoltaurine, in Serum (PMID 29175453)
- [Clofibrate affects regulation of bile acid metabolic process] which results in increased abundance of Taurolithocholic Acid, in Bile (PMID 29175453)
- [Clofibrate affects regulation of bile acid metabolic process] which results in increased abundance of tauromuricholic acid, in Bile (PMID 29175453)
- Clofibrate inhibits the reaction [[Sodium Chloride, Dietary co-treated with Desoxycorticosterone] results in increased regulation of blood pressure], in Cardiovascular System (PMID 18596730)
- [Clofibrate inhibits the reaction [[Sodium Chloride, Dietary co-treated with Desoxycorticosterone] results in increased regulation of blood pressure]] which results in increased abundance of 20-hydroxy-5,8,11,14-eicosatetraenoic acid, in Cardiovascular System (PMID 18596730)
- PPARA mutant form inhibits the reaction [Clofibrate inhibits the reaction [[Sodium Chloride, Dietary co-treated with Desoxycorticosterone] results in increased regulation of blood pressure]], in Cardiovascular System (PMID 18596730)
